A KEGG organism pathway
Organism: Homo sapiens (human) (Eukaryotes > Animals > Mammals > Primates)

Interactions and regulation
* CD80/CD86 activates CD28.
* FASLG activates FAS.
* CD40LG activates CD40.

Genes
* IGH (102723407): immunoglobulin heavy variable 4-38-2-like [K06856]
* GZMB (3002): granzyme B [K01353; EC 3.4.21.79]
* HLA-A (3105): major histocompatibility complex, class I, A [K06751]
* HLA-B (3106): major histocompatibility complex, class I, B [K06751]
* HLA-C (3107): major histocompatibility complex, class I, C [K06751]
* HLA-DMA (3108): major histocompatibility complex, class II, DM alpha [K06752]
* HLA-DMB (3109): major histocompatibility complex, class II, DM beta [K06752]
* HLA-DOA (3111): major histocompatibility complex, class II, DO alpha [K06752]
* HLA-DOB (3112): major histocompatibility complex, class II, DO beta [K06752]
* HLA-DPA1 (3113): major histocompatibility complex, class II, DP alpha 1 [K06752]
* HLA-DPB1 (3115): major histocompatibility complex, class II, DP beta 1 [K06752]
* HLA-DQA1 (3117): major histocompatibility complex, class II, DQ alpha 1 [K06752]
* HLA-DQA2 (3118): major histocompatibility complex, class II, DQ alpha 2 [K06752]
* HLA-DQB1 (3119): major histocompatibility complex, class II, DQ beta 1 [K06752]
* HLA-DQB2 (3120): major histocompatibility complex, class II, DQ beta 2 [K06752]
* HLA-DRA (3122): major histocompatibility complex, class II, DR alpha [K06752]
* HLA-DRB1 (3123): major histocompatibility complex, class II, DR beta 1 [K06752]
* HLA-DRB3 (3125): major histocompatibility complex, class II, DR beta 3 [K06752]
* HLA-DRB4 (3126): major histocompatibility complex, class II, DR beta 4 [K06752]
* HLA-DRB5 (3127): major histocompatibility complex, class II, DR beta 5 [K06752]
* HLA-E (3133): major histocompatibility complex, class I, E [K06751]
* HLA-F (3134): major histocompatibility complex, class I, F [K06751]
* HLA-G (3135): major histocompatibility complex, class I, G [K06751]
* IFNG (3458): interferon gamma [K04687]
* FAS (355): Fas cell surface death receptor [K04390]
* IL2 (3558): interleukin 2 [K05429]
* FASLG (356): Fas ligand [K04389]
* IL4 (3565): interleukin 4 [K05430]
* IL5 (3567): interleukin 5 [K05428]
* IL10 (3586): interleukin 10 [K05443]
* IL12A (3592): interleukin 12A [K05406]
* IL12B (3593): interleukin 12B [K05425]
* PRF1 (5551): perforin 1 [K07818]
* TNF (7124): tumor necrosis factor [K03156]
* CD28 (940): CD28 molecule [K06470]
* CD80 (941): CD80 molecule [K05412]
* CD86 (942): CD86 molecule [K05413]
* CD40 (958): CD40 molecule [K03160]
* CD40LG (959): CD40 ligand [K03161]

Compounds on the reference map, across all species
Nitric oxide

The pathway described above: Allograft rejection - Homo sapiens (human)
KEGG pathway hsa05330
Class: Human Diseases > Immune disease

Allograft rejection is the consequence of the recipient's alloimmune response to nonself antigens expressed by donor tissues. After transplantation of organ allografts, there are two pathways of antigen presentation. In the direct pathway, recipient T cells react to intact allogeneic MHC molecules expressed on the surface of donor cells. This pathway would activate host CD4 or CD8 T cells. In contrast, donor MHC molecules (and all other proteins) shed from the graft can be taken up by host APCs and presented to recipient T cells in the context of self-MHC molecules - the indirect pathway. Such presentation activates predominantly CD4 T cells. A direct cytotoxic T-cell attack on graft cells can be made only by T cells that recognize the graft MHC molecules directly. Nontheless, T cells with indirect allospecificity can contribute to graft rejection by activating macrophages, which cause tissue injury and fibrosis, and are also likely to be important in the development of an alloantibody response to graft.

Diseases
* Allograft rejection (H00083)

Drugs
* Belatacept (USAN/INN); Teneliximab (USAN/INN); Bleselumab (USAN/INN); Iscalimab (USAN/INN)

Related pathways
* Apoptosis; Cell adhesion molecule (CAM) interaction; Complement and coagulation cascades; Antigen processing and presentation; T cell receptor signaling pathway; B cell receptor signaling pathway

References
* Arakelov A and Lakkis FG. The alloimmune response and effector mechanisms of allograft rejection. Semin Nephrol 20:95-102 (2000)
* Le Moine A et al. Multiple pathways to allograft rejection. Transplantation 73:1373-81 (2002) doi:10.1097/00007890-200205150-00001
* Trivedi HL. Immunobiology of rejection and adaptation. Transplant Proc 39:647-52 (2007) doi:10.1016/j.transproceed.2007.01.047
* Pietra BA. Transplantation immunology 2003: simplified approach. Pediatr Clin North Am 50:1233-59 (2003) doi:10.1016/S0031-3955(03)00119-6
* Oka T and Yoshimura N. Immunosuppression in organ transplantation. Jpn J Pharmacol 71:89-100 (1996) PMID:8835634
* Sayegh MH. Why do we reject a graft? Role of indirect allorecognition in graft rejection. Kidney Int 56:1967-79 (1999) doi:10.1046/j.1523-1755.1999.00751.x
* Benichou G. Direct and indirect antigen recognition: the pathways to allograft immune rejection. Front Biosci 4:D476-80 (1999) doi:10.2741/benichou
* Turvey SE and Wood KJ. Immunobiology of solid organ transplantation. Int Surg 84:279-90 (1999)
* Janeway CA et al. Immunobiology 6th edition Garland Science Publishing (2005)
* Game DS and Lechler RI. Pathways of allorecognition: implications for transplantation tolerance. Transpl Immunol 10:101-8 (2002) doi:10.1016/S0966-3274(02)00055-2
* Lechler RI et al. The complementary roles of deletion and regulation in transplantation tolerance. Nat Rev Immunol 3:147-58 (2003) doi:10.1038/nri1002
